Organism: Helicobacter hepaticus (strain ATCC 51449 / 3B1)

Sub-pathway: D-glyceraldehyde 3-phosphate from glycerone phosphate
Step 1 of 1: Triosephosphate isomerase, gene tpiA (HH_1315), UniProt Q7VGK6, EC 5.3.1.1
  D-glyceraldehyde 3-phosphate = dihydroxyacetone phosphate [RHEA:18585]
  Location: Cytoplasm
  Evidence for the pathway: by sequence model

Sub-pathway: pyruvate from D-glyceraldehyde 3-phosphate
Step 2 of 5: Phosphoglycerate kinase, gene pgk (HH_0327), UniProt Q7VJB6, EC 2.7.2.3
  (2R)-3-phosphoglycerate + ATP = (2R)-3-phospho-glyceroyl phosphate + ADP [RHEA:14801]
  Location: Cytoplasm
  Evidence for the pathway: by sequence model
Step 3 of 5: 2,3-bisphosphoglycerate-independent phosphoglycerate mutase, gene gpmI (HH_1169), UniProt Q7VGZ8, EC 5.4.2.12
  (2R)-2-phosphoglycerate = (2R)-3-phosphoglycerate [RHEA:15901]
  Cofactors: Mn(2+)
  Function: Catalyzes the interconversion of 2-phosphoglycerate and 3-phosphoglycerate.
  Evidence for the pathway: by sequence model
Step 4 of 5: Enolase, gene eno (HH_0631), UniProt Q7VIH4, EC 4.2.1.11
  (2R)-2-phosphoglycerate = phosphoenolpyruvate + H2O [RHEA:10164]
  Cofactors: Mg(2+)
  Location: Cytoplasm. Secreted. Cell surface
  Function: Catalyzes the reversible conversion of 2-phosphoglycerate (2-PG) into phosphoenolpyruvate (PEP). It is essential for the degradation of carbohydrates via glycolysis.
  Evidence for the pathway: by sequence model

Pathway: glycolysis (carbohydrate degradation) in Helicobacter hepaticus (strain ATCC 51449 / 3B1).
